lactenocin (cpd34375) in ModelSEED biochemistry

formula C38H64NO14, charge 1, mass 758.922; SMILES CC[C@H]1OC(=O)C[C@@H](O)[C@H](C)[C@@H](O[C@@H]2O[C@H](C)[C@@H](O)[C@H]([NH+](C)C)[C@H]2O)[C@@H](CC=O)C[C@@H](C)C(=O)/C=C/C(C)=C/[C@@H]1CO[C@@H]1O[C@H](C)[C@@H](O)[C@@H](O)[C@H]1OC; InChIKey CFMSCYSETWZXRS-DPQTXAOLSA-O

MetaCyc CPD-15954

Formed in:
- S-Adenosyl-L-methionine + Demethyllactenocin <=> S-Adenosyl-homocysteine + H+ + lactenocin (rxn44927)
Consumed in:
- S-Adenosyl-L-methionine + lactenocin <=> S-Adenosyl-homocysteine + H+ + Tylosin B (rxn46688)